Pathway figure: Inhibition of the NFKB Pathway by Agarwood
Paper: Anti-Inflammatory Properties of Agarwood (Aquilaria Spp.): An Integrated Review of Phytochemistry, Molecular Mechanisms, and Therapeutic Applications. Miao-Miao Zhang, et al. Drug Des Devel Ther. 2026;20(NA). PMC13012538, F2
Possible Homo sapiens genes, matched automatically to the figure's text: CHUK, IKBKB, IKBKG, IKBKE, TBK1, RELA, SYT1, GORASP1, WNK1, CD40, ARHGEF7, ASCC1, H3P40, NFKB1

Caption: Inhibition of the NF-κB Pathway by Agarwood. Inhibition of NF-κB Pathway by Agarwood. Upon pro-inflammatory stimulation, IKK (IκBα Kinase) is activated, leading to the phosphorylation and subsequent degradation of IκBα. This degradation allows NF-κB (p65/p50 dimer) to translocate from the cytoplasm to the nucleus, where it initiates the transcription of pro-inflammatory genes. Agarwood chromone compounds effectively interfere with this process by inhibiting IκBα phosphorylation, thereby preventing IκBα degradation. This action sequesters NF-κB in the cytoplasm, blocking its nuclear translocation and ultimately inhibiting pro-inflammatory gene transcription
